Compound: 3-Oxoacyl-CoA
KEGG compound C00264

Properties:
* Formula: C24H37N7O18P3SR

Reactions:
* Acyl-CoA + Acetyl-CoA <=> CoA + 3-Oxoacyl-CoA (R00391, EC 2.3.1.16)
* (3S)-3-Hydroxyacyl-CoA + NAD+ <=> 3-Oxoacyl-CoA + NADH + H+ (R01778, EC 1.1.1.211, 1.1.1.35)
* (3R)-3-Hydroxyacyl-CoA + NADP+ <=> 3-Oxoacyl-CoA + NADPH + H+ (R01779, EC 1.1.1.36)
* Succinyl-CoA + 3-Oxo acid <=> Succinate + 3-Oxoacyl-CoA (R01780, EC 2.8.3.5)
* Malonyl-CoA + Acyl-CoA <=> 3-Oxoacyl-CoA + CoA + CO2 (R09419, EC 2.3.1.199)

Pathways:
* Fatty acid elongation (map00062)

Modules:
* Fatty acid elongation in mitochondria (M00085)

Comment:
* Generic compound in reaction hierarchy

Cross-references:
* PubChem: 3562
* ChEBI: 15489
